Curated chemical-gene interactions, Comparative Toxicogenomics Database
Organism: Homo sapiens

The compound results in increased activity of protein:
- CACNA1H (PMID 18309285)

Compound: tyrphostin 47 (MeSH C060152)
